Pathway figure: Kappa opioid receptors regulate stress-induced cocaine-seeking and synaptic plasticity
Paper: Kappa opioid receptors regulate stress-induced cocaine-seeking and synaptic plasticity. Nicholas M. Graziane, et al. Neuron. ;77(5):942-954. PMC3632376, F7

Caption: (A), an in vivo exposure to stress blocks LTPGABA through activation of kappa opioid receptors (KORs) with subsequent modulation of the NO signaling pathway at a point downstream of NO production. Presynaptic terminals expressing LTPGABA may originate from local interneurons or extrinsic GABAergic afferents. (B), in vivo exposure to morphine alters LTPGABA through activation of μ-opioid receptors (μOR), inhibiting the cGMP pathway at the level of sGC (soluble guanylate cyclase)(). (C), Forskolin potentiates GABAergic synapses by activating adenylyl cyclase (AC), which in turn activates the cAMP/PKA pathway. This pathway is unaffected by in vivo manipulations with morphine or stress ().
